A glycan

Properties
* Mass: 972.9 (Cer)
* Composition: (Gal)5 (Glc)1 (Cer)1

Pathways
* Glycosphingolipid biosynthesis - globo and isoglobo series (map00603)

Classification
* Lipids > SP  Sphingolipids > SP05 Neutral glycosphingolipids > SP0502 Galalpha1-4Galbeta1-4Glc- (Globo series)

Name of this glycan: (Gal)5 (Glc)1 (Cer)1
KEGG glycan G00107

Cross-references
* CCSD
* GlyTouCan: G79958YT
* LIPIDMAPS: LMSP0502AN00
* JCGGDB: JCGG-STR010598
